microRNA: hsa-miR-4521
Species: Homo sapiens
Database: DIANA-TarBase

Experimentally supported targets (33):
- AGO1 (argonaute RISC component 1)
- ASH1L (ASH1 like histone lysine methyltransferase)
- ATF7IP (activating transcription factor 7 interacting protein)
- BLTP3A (bridge-like lipid transfer protein family member 3A)
- BTLA (B and T lymphocyte associated)
- CBX3 (chromobox 3)
- DHRS1 (dehydrogenase/reductase 1)
- E2F3 (E2F transcription factor 3)
- ENOPH1 (enolase-phosphatase 1)
- EPB41L5 (erythrocyte membrane protein band 4.1 like 5)
- FNTA (farnesyltransferase, CAAX box, subunit alpha)
- FOXM1 (forkhead box M1)
- FUNDC1 (FUN14 domain containing 1)
- GLMP (glycosylated lysosomal membrane protein)
- H2AX (H2A.X variant histone)
- IPCEF1 (interaction protein for cytohesin exchange factors 1)
- LDHA (lactate dehydrogenase A)
- LEPR (leptin receptor)
- MDM2 (MDM2 proto-oncogene)
- NCAPD3 (non-SMC condensin II complex subunit D3)
- OAS2 (2'-5'-oligoadenylate synthetase 2)
- PAPOLA (poly(A) polymerase alpha)
- PIK3R3 (phosphoinositide-3-kinase regulatory subunit 3)
- REST (RE1 silencing transcription factor)
- SCAMP1 (secretory carrier membrane protein 1)
- SPRED2 (sprouty related EVH1 domain containing 2)
- SPTLC1 (serine palmitoyltransferase long chain base subunit 1)
- TMPO (thymopoietin)
- TNIK (TRAF2 and NCK interacting kinase)
- TUBAL3 (tubulin alpha like 3)
- YPEL5 (yippee like 5)
- ZFP91 (ZFP91 zinc finger protein, atypical E3 ubiquitin ligase)
- ZNF652 (zinc finger protein 652)
